Ortholog: nicastrin
KEGG ortholog K06171
Symbol: NCSTN

Pathways
- Notch signaling pathway (map04330)
- Cadherin signaling (map04519)
- Alzheimer disease (map05010)

Diseases
- Acne inversa (H00681)

Genes in model organisms
- Homo sapiens (human): NCSTN
- Mus musculus (house mouse): Ncstn
- Drosophila melanogaster (fruit fly): Nct
- Caenorhabditis elegans (nematode): aph-2
- Arabidopsis thaliana (thale cress): AT3G52640
- Rattus norvegicus (rat): Ncstn
- Danio rerio (zebrafish): ncstn
- Oryza sativa japonica (Japanese rice): 4330658

References
- Yu G et al. Nicastrin modulates presenilin-mediated notch/glp-1 signal transduction and betaAPP processing. Nature 407:48-54 (2000) doi:10.1038/35024009
